Organism: Homo sapiens
Source: CORUM
Cell line: HEK293T mitochondria
Purification: coimmunoprecipitation; far western blotting; blue native page
Reference: PMID 33125709

Subunits (6):
- TIMM22 (translocase of inner mitochondrial membrane 22): Mitochondrial import inner membrane translocase subunit Tim22
- TIMM10 (translocase of inner mitochondrial membrane 10): Mitochondrial import inner membrane translocase subunit Tim10; 3 copies
- TIMM29 (translocase of inner mitochondrial membrane 29): Mitochondrial import inner membrane translocase subunit Tim29
- TIMM10B (translocase of inner mitochondrial membrane 10B): Mitochondrial import inner membrane translocase subunit Tim10 B
- TIMM9 (translocase of inner mitochondrial membrane 9): Mitochondrial import inner membrane translocase subunit Tim9; 3 copies
- AGK (acylglycerol kinase): Acylglycerol kinase, mitochondrial

Complex: TIM22 holo-complex (AGK, TIMM9, TIMM10, TIMM10B, TIMM22, TIMM29), mitochondrial
The translocase of the inner membrane 22 (TIM22) is a multisubunit molecular machine specialized for the translocation of hydrophobic, multi-transmembrane-spanning proteins with internal targeting signals into the inner mitochondrial membrane. The TIM22 core complex has multiple interaction sites for the small TIM chaperone complex. Intermolecular crosslinks were detected between the TIM9 and TIM10 proteins, but also between the small TIMs and each of the core TIM22 components TIM29, TIM22 and AGK. Humans have two isoforms of TIM10, TIM10A and TIM10B. TIM10A, like its yeast counterpart, forms a hexameric complex with TIM9 and is herein referred to simply as TIM10. In contrast, TIM10B remains constitutively associated with the core TIM22 complex and so it was proposed to be the functional human homolog of the yeast Tim12 protein, the docking site for the small TIM chaperone complex.
Synonyms: Small TIM chaperone - TIM22 core complex, mitochondrial; mitochondrial intermembrane space protein transporter complex
Functions: mitochondrion; mitochondrial inner membrane; mitochondrial intermembrane space; protein targeting to mitochondrion; mitochondrial transport; protein transport; mitochondrial intermembrane space protein transporter complex; TIM22 mitochondrial import inner membrane insertion complex
